IKBKE: innate immunity interactions
Curated in InnateDB. Organism: Homo sapiens.

- Complex of 3 interactors (physical association). anti tag coimmunoprecipitation, kidney cell line, PMID 17468758
- DDX58 interacts with IKBKE (physical association). anti tag coimmunoprecipitation, epithelial cell, embryonic kidney cell line, PMID 23950712; affinity chromatography technology, PMID 23950712
- IKBKE interacts with Azi2 (physical association). luminescence based mammalian interactome mapping, embryonic kidney cell line, PMID 17568778
- IKBKE interacts with CALCOCO2 (physical association). coimmunoprecipitation, epithelial cell, embryonic kidney cell line, PMID 19820708
- IKBKE interacts with CYLD (physical association). anti tag coimmunoprecipitation, epithelial cell, embryonic kidney cell line, PMID 19481526
- IKBKE interacts with DDX3X (physical association). anti bait coimmunoprecipitation, PMID 18636090; pull down, PMID 18636090; anti tag coimmunoprecipitation, PMID 18636090; affinity chromatography technology, PMID 18636090
- IKBKE interacts with DDX3X (physical association). anti tag coimmunoprecipitation, kidney cell line, PMID 18636090; pull down, kidney cell line, PMID 18636090; coimmunoprecipitation, kidney cell line, PMID 18636090; anti tag coimmunoprecipitation, hepatocyte, hepatoma cell line, PMID 20657822
- IKBKE interacts with FOXO3 (physical association). anti tag coimmunoprecipitation, epithelial cell, embryonic kidney cell line, PMID 22531926
- IKBKE interacts with IFIT3 (physical association). anti tag coimmunoprecipitation, epithelial cell, embryonic kidney cell line, PMID 21813773
- IKBKE interacts with IRF3 (physical association). anti tag coimmunoprecipitation, kidney cell line, PMID 18818105; anti tag coimmunoprecipitation, kidney cell line, PMID 19153231
- IKBKE interacts with MAVS (physical association). affinity chromatography technology, PMID 19380491; affinity chromatography technology, PMID 21903422; affinity chromatography technology, PMID 21200404; anti tag coimmunoprecipitation, epithelial cell, embryonic kidney cell line, PMID 21200404; anti tag coimmunoprecipitation, epithelial cell, embryonic kidney cell line, PMID 19380491; anti bait coimmunoprecipitation, epithelial cell of lung, lung adenocarcinoma cell line, PMID 19380491; anti tag coimmunoprecipitation, PMID 19153231; pull down, PMID 24706939
- IKBKE interacts with MAVS (physical association). anti tag coimmunoprecipitation, kidney cell line, PMID 19546225; anti tag coimmunoprecipitation, kidney cell line, PMID 19153231
- IKBKE interacts with NFKB2 (physical association). coimmunoprecipitation, epithelial cell, cervical cancer cell line, PMID 17003035
- IKBKE interacts with NFKB2 (physical association). two hybrid, PMID 17003035
- IKBKE interacts with NMRAL1 (physical association). anti tag coimmunoprecipitation, epithelial cell, embryonic kidney cell line, PMID 24763515; affinity chromatography technology, PMID 24763515
- IKBKE interacts with TANK (physical association). anti bait coimmunoprecipitation, kidney cell line, PMID 12133833
- IKBKE interacts with TBKBP1 (physical association). coimmunoprecipitation, embryonic kidney cell line, PMID 17568778
- IKBKE interacts with TMEM173 (physical association). anti tag coimmunoprecipitation, kidney cell line, PMID 18818105
- IKBKE interacts with TRAF6 (physical association). anti tag coimmunoprecipitation, kidney cell line, PMID 19479062
- IKBKE interacts with Tank (physical association). luminescence based mammalian interactome mapping, embryonic kidney cell line, PMID 17568778
- IKBKE interacts with Tbkbp1 (physical association). luminescence based mammalian interactome mapping, embryonic kidney cell line, PMID 17568778
- IKBKE physically interacts with AZI2 (physical interaction). coimmunoprecipitation, kidney cell line, PMID 14560022
- IKBKE physically interacts with CYLD (physical interaction). anti tag coimmunoprecipitation, kidney cell line, PMID 18636086
- IKBKE physically interacts with DDX58 (physical interaction). anti tag coimmunoprecipitation, kidney cell line, PMID 16281057
- IKBKE physically interacts with IRF3 (physical interaction). anti tag coimmunoprecipitation, kidney cell line, PMID 12692549; anti tag coimmunoprecipitation, kidney cell line, PMID 16281057
- IKBKE physically interacts with MAVS (physical interaction). anti tag coimmunoprecipitation, kidney cell line, PMID 17020950; anti tag coimmunoprecipitation, kidney cell line, PMID 18207245
- IKBKE physically interacts with SIKE1 (physical interaction). anti tag coimmunoprecipitation, kidney cell line, PMID 16281057
- IKBKE physically interacts with TICAM1 (physical interaction). anti tag coimmunoprecipitation, kidney cell line, PMID 14739303; anti tag coimmunoprecipitation, kidney cell line, PMID 16281057
- IKBKE physically interacts with TNFAIP3 (physical interaction; IKBKE as enzyme, IKBKE as enzyme). anti tag coimmunoprecipitation, kidney cell line, PMID 15661910
- IKBKE physically interacts with TRAF3 (physical interaction). coimmunoprecipitation, kidney cell line, PMID 16306936
- IKBKE physically interacts with TRIM27 (physical interaction). anti tag coimmunoprecipitation, kidney cell line, PMID 16393995; coimmunoprecipitation, kidney cell line, PMID 16393995
- IKBKE physically interacts with TRIM27 (physical interaction). two hybrid, PMID 16393995; enzymatic study, PMID 16393995
- MAFB interacts with IKBKE (physical association). anti tag coimmunoprecipitation, epithelial cell, embryonic kidney cell line, PMID 20581830; affinity chromatography technology, PMID 20581830
- Phosphorylation of IRF7 by IKBKE (phosphorylation; IKBKE as enzyme, IKBKE as phospho donor, IRF7 as enzyme target). in-gel kinase assay, PMID 12702806; in-gel kinase assay, epithelial cell, ovary, PMID 15367631
- Phosphorylation (phosphorylation reaction; IKBKE as enzyme, IKBKE as enzyme, CYLD as enzyme target). in-gel kinase assay, epithelial cell, embryonic kidney cell line, PMID 19481526
- Phosphorylation of IRF1 by IKBKE (phosphorylation reaction; IKBKE as enzyme, IRF1 as enzyme target). protein kinase assay, PMID 24396068
- Phosphorylation (phosphorylation; IKBKE as enzyme, IKBKE as enzyme, NFKBIA as enzyme target). in-gel kinase assay, kidney cell line, PMID 10421793
- Phosphorylation of NFKBIA by IKBKE (phosphorylation; IKBKE as enzyme, NFKBIA as enzyme target). in-gel kinase assay, PMID 16888014
- Phosphorylation of REL by IKBKE (phosphorylation; IKBKE as enzyme, IKBKE as phospho donor, REL as enzyme target). in-gel kinase assay, PMID 16888014
- Phosphorylation (phosphorylation reaction; IKBKE as enzyme, IKBKE as enzyme, RELA as enzyme target). in-gel kinase assay, kidney cell line, PMID 17003035
- Phosphorylation of IRF3 by IKBKE (phosphorylation reaction; IKBKE as enzyme, IRF3 as enzyme target). protein kinase assay, PMID 24396068
- Phosphorylation (phosphorylation). protein kinase assay, PMID 14679297; protein kinase assay, PMID 19153231
- Phosphorylation (phosphorylation; IKBKE as enzyme, IKBKE as enzyme, IKBKE as phospho donor, IRF3 as enzyme target). in-gel kinase assay, kidney cell line, PMID 12702806
- Phosphorylation of IRF3 by IKBKE (phosphorylation; IKBKE as enzyme, IKBKE as phospho donor, IRF3 as enzyme target). in-gel kinase assay, PMID 12702806; in-gel kinase assay, epithelial cell, ovary, PMID 15367631
- Phosphorylation of TRIM27 by IKBKE (phosphorylation; IKBKE as enzyme, IKBKE as phospho donor, TRIM27 as enzyme target). in-gel kinase assay, PMID 16393995
- Phosphorylation of IKBKE by IKBKB (phosphorylation reaction; IKBKB as enzyme, IKBKE as enzyme target). protein kinase assay, PMID 21138416; in-gel kinase assay, PMID 21138416
- Phosphorylation of IKBKB by IKBKE (phosphorylation reaction; IKBKE as enzyme, IKBKB as enzyme target). protein kinase assay, PMID 21138416; in-gel kinase assay, PMID 21138416
- Phosphorylation of IKBKE by CHUK (phosphorylation reaction; CHUK as enzyme, IKBKE as enzyme target). protein kinase assay, PMID 21138416; in-gel kinase assay, PMID 21138416
- Phosphorylation of CHUK by IKBKE (phosphorylation reaction; IKBKE as enzyme, CHUK as enzyme target). protein kinase assay, PMID 21138416; in-gel kinase assay, PMID 21138416
- Phosphorylation of FOXO3 by IKBKE (phosphorylation reaction; IKBKE as enzyme, FOXO3 as enzyme target). protein kinase assay, PMID 22531926
- TRAF3 interacts with IKBKE (physical association). affinity chromatography technology, PMID 22079989; affinity chromatography technology, PMID 23308279; anti tag coimmunoprecipitation, epithelial cell, embryonic kidney cell line, PMID 24763515; affinity chromatography technology, PMID 24763515
- TRIM6 interacts with IKBKE (physical association). coimmunoprecipitation, epithelial cell, embryonic kidney cell line, PMID 24882218; pull down, epithelial cell, embryonic kidney cell line, PMID 24882218; affinity chromatography technology, PMID 24882218
- TTLL12 interacts with IKBKE (physical association). anti bait coimmunoprecipitation, epithelial cell, embryonic kidney cell line, PMID 28011935